4-(5,5-dimethylcyclohex-1-en-1-yl)cyclohex-1-ene-1-carbaldehyde (cpd23971) in ModelSEED biochemistry

formula C15H22O, charge 0, mass 218.0; SMILES CC1(C)CCC=C([C@@H]2CC=C(C=O)CC2)C1; InChIKey FITVEUXUZLYLPG-CYBMUJFWSA-N

Synonyms: (1S)-5',5'-dimethyl[1,1'-bi(cyclohexane)-1',3-diene]-4-carbaldehyde; (4S)-4-(5,5-dimethylcyclohex-1-en-1-yl)cyclohex-1-ene-1-carbaldehyde; (S)-beta-macrocarpen-15-al

MetaCyc CPD-13627; ChEBI 141851

Formed in:
- NADPH + O2 + H+ + [4-(5,5-dimethylcyclohex-1-en-1-yl)-cyclohex-1-en-1-yl] methanol => 2 H2O + NADP + 4-(5,5-dimethylcyclohex-1-en-1-yl)cyclohex-1-ene-1-carbaldehyde (rxn23085, EC 1.14.13.-)
- O2 + Reduced flavin + [4-(5,5-dimethylcyclohex-1-en-1-yl)-cyclohex-1-en-1-yl] methanol <=> 2 H2O + H+ + Flavin + 4-(5,5-dimethylcyclohex-1-en-1-yl)cyclohex-1-ene-1-carbaldehyde (rxn45350)
- O2 + [4-(5,5-dimethylcyclohex-1-en-1-yl)-cyclohex-1-en-1-yl] methanol + reduced [NADPH--hemoprotein reductase] <=> 2 H2O + H+ + 4-(5,5-dimethylcyclohex-1-en-1-yl)cyclohex-1-ene-1-carbaldehyde + oxidized [NADPH--hemoprotein reductase] (rxn54310)
Consumed in:
- NADPH + O2 + 4-(5,5-dimethylcyclohex-1-en-1-yl)cyclohex-1-ene-1-carbaldehyde => H2O + NADP + 4-(5,5-dimethylcyclohex-1-en-1-yl)-cyclohex-1-ene-1-carboxylic acid (rxn23038, EC 1.14.13.-)
- O2 + Reduced flavin + 4-(5,5-dimethylcyclohex-1-en-1-yl)cyclohex-1-ene-1-carbaldehyde <=> H2O + 2 H+ + Flavin + 4-(5,5-dimethylcyclohex-1-en-1-yl)-cyclohex-1-ene-1-carboxylic acid (rxn43563)
- O2 + 4-(5,5-dimethylcyclohex-1-en-1-yl)cyclohex-1-ene-1-carbaldehyde + reduced [NADPH--hemoprotein reductase] <=> H2O + 2 H+ + 4-(5,5-dimethylcyclohex-1-en-1-yl)-cyclohex-1-ene-1-carboxylic acid + oxidized [NADPH--hemoprotein reductase] (rxn54311)